L-Alanyl-D-glutamate
KEGG compound C20957

Properties
- Formula: C8H14N2O5
- Exact mass: 218.0903
- Mol weight: 218.21

Reactions
- L-Alanyl-D-glutamate <=> L-Alanyl-L-glutamate (R10938, EC 5.1.1.20)
- L-Alanyl-gamma-D-glutamyl-L-lysine + H2O <=> L-Alanyl-D-glutamate + L-Lysine (R11190, EC 3.4.14.13)

Cross-references
- PubChem: 254741418
